carbapenam-3-carboxylate synthase
KEGG ortholog K18582
Symbol: thnM
EC: 6.3.3.6

## Reactions catalysed
- ATP + (2S,5S)-trans-Carboxymethylproline <=> AMP + Diphosphate + (3S,5S)-Carbapenam-3-carboxylic acid (R10556)

## Pathways
- Carbapenem biosynthesis (map00332)
- Metabolic pathways (map01100)
- Biosynthesis of secondary metabolites (map01110)

## Functional classification
- Enzymes > 6. Ligases > 6.3  Forming carbon-nitrogen bonds > 6.3.3  Cyclo-ligases > 6.3.3.6  carbapenam-3-carboxylate synthase

## Cross-references
- COG: COG0367

## References
- Rodriguez M et al. Mutational analysis of the thienamycin biosynthetic gene cluster from Streptomyces cattleya. Antimicrob Agents Chemother 55:1638-49 (2011) doi:10.1128/AAC.01366-10
- Bodner MJ et al. Definition of the common and divergent steps in carbapenem beta-lactam antibiotic biosynthesis. Chembiochem 12:2159-65 (2011) doi:10.1002/cbic.201100366
